Increased Sodium-sensitive hypertension
Key event 1855, AOP-Wiki

Level of organisation: Tissue
Upstream events: Increase, Reactive oxygen species
Downstream events: Chronic kidney disease

Part of:
- Hyperactivation of ACE/Ang-II/AT1R axis leading to chronic kidney disease (AOP 384, as key event)